Regulated entity: TBX3
Type: protein
Organism: Homo sapiens
Identifier: O15119
Protein name: T-box transcription factor TBX3

Curated causal relations that act on it:
AKT (protein family: AKT1, AKT2, AKT3) up-regulates the activity of TBX3 by phosphorylation at Ser719 (AEKEAATsELQSIQR).
  Evidence (PMID 25595898; Homo sapiens): We have identified TBX3 as a key substrate of AKT3 in melanomagenesis. we have identified the AKT3 target site at serine residue 720 in the TBX3 protein and show that this site is phosphorylated in vivo. the phosphorylation at S720 promotes TBX3 protein stability, nuclear localization, transcriptional repression of E-cadherin, and its role in cell migration and invasion.

AKT3 (RAC-gamma serine/threonine-protein kinase) up-regulates the activity of TBX3 by phosphorylation at Ser719 (AEKEAATsELQSIQR).
  Evidence (PMID 25595898; Homo sapiens): We have identified TBX3 as a key substrate of AKT3 in melanomagenesis. we have identified the AKT3 target site at serine residue 720 in the TBX3 protein and show that this site is phosphorylated in vivo. the phosphorylation at S720 promotes TBX3 protein stability, nuclear localization, transcriptional repression of E-cadherin, and its role in cell migration and invasion.